Olfr853 (MGI:MGI:3030687)
GO-CAM causal activity model. Organism: Mus musculus.

Annotated activities:
- Or7g33 acts causally upstream of or within G protein-coupled receptor signaling pathway [PMID 14611657]
- Or7g33 acts causally upstream of or within sensory perception of smell [PMID 14611657]
- Or7g33 has olfactory receptor activity [PMID 14611657]
Other statements:
- Or7g33 (located in membrane) [PMID 14611657]